TP53RK (Homo sapiens): relations recorded in PhosphoSitePlus

TP53RK controls phosphorylation of TP53 [PMID 1406679, 8327466, 9363941, 9733514, 9733515, 9843217 and 385 more].
TP53RK has its phosphorylation controlled by AKT1 [PMID 17712528, 28412249, 29904102]; PBK [PMID 17712528, 28412249, 29904102].